MNXR158763: Acyl Coenzyme A:Cholesterol O-Acyltransferase

Reaction: Cholesterol-Ester-4,7,10,13,16-Docosa + CoA = (4Z,7Z,10Z,13Z,16Z)-docosapentaenoyl-CoA + cholesterol
Not balanced or not checked.
Compounds:
- Cholesterol-Ester-4,7,10,13,16-Docosa (MNXM1092244; biggM:M01467)
- CoA (MNXM727276; chebi:57287), C21H32N7O16P3S, charge -4, SMILES CC(C)(COP(=O)([O-])OP(=O)([O-])OC[C@H]1O[C@@H](N2C=NC3=C2N=CN=C3N)[C@H](O)[C@@H]1OP(=O)([O-])[O-])[C@@H](O)C(=O)NCCC(=O)NCCS
- (4Z,7Z,10Z,13Z,16Z)-docosapentaenoyl-CoA (MNXM1106061; chebi:76368), C43H64N7O17P3S, charge -4, SMILES CCCCC/C=C\C/C=C\C/C=C\C/C=C\C/C=C\CCC(=O)SCCNC(=O)CCNC(=O)[C@H](O)C(C)(C)COP(=O)([O-])OP(=O)([O-])OC[C@H]1O[C@@H](N2C=NC3=C2N=CN=C3N)[C@H](O)[C@@H]1OP(=O)([O-])[O-]
- cholesterol (MNXM726122; chebi:16113), C27H46O, charge 0, SMILES CC(C)CCC[C@@H](C)[C@H]1CC[C@H]2[C@@H]3CC=C4C[C@@H](O)CC[C@]4(C)[C@H]3CC[C@]12C

The same reaction in each source database:
- BiGG HMR_3680 (Acyl Coenzyme A:Cholesterol O-Acyltransferase): Coenzyme A + Cholesterol-Ester-4,7,10,13,16-Docosa = Chsterol c + Docosa-4,7,10,13,16-pentaenoyl coenzyme A
